Pathway: Mannose type O-glycan biosynthesis - Homo sapiens (human)
KEGG pathway hsa00515
Organism: Homo sapiens (human) (Eukaryotes > Animals > Mammals > Primates)
Class: Metabolism > Glycan biosynthesis and metabolism

Biosynthesis of mammalian O-mannosyl glycans is initiated by the transfer of mannose from mannose-P-Dol to serine or threonine residue, followed by extensions with N-acetylglucosamine (GlcNAc) and galactose (Gal) to generate core M1, M2 and M3 glycans. Core M1 and M2 glycans can then be further attached by fucose residues, sialic acid terminals and sulfatded glucuroinc acid terminals. Core M3 glycan is involved in the synthesis of alpha-dystroglycan, a heavily glycosylated protein found in muscle and brain tissues. Core M3 glycan contains a tandem repeat of ribitol 5-phosphate (Rbo5P) and -alpha3-GlcA-beta3-Xyl- repeating structures. Defects of genes encoding core glycans and modified core M3 glycans are associated with various congenital diseases, such as muscular dystrophies caused by reduced O-mannosylation of alpha-dystroglycan in skeletal muscles.

[O-glycan biosynthesis, mannose type (core M3) (module M00872, complete in this genome)]
1) Dolichyl phosphate D-mannose + [Protein]-L-serine => (Man)1 (Ser/Thr)1. Dolichyl phosphate D-mannose + [Protein]-L-serine <=> Dolichyl phosphate + G13027 (R07620, EC 2.4.1.109). Catalysed by dolichyl-phosphate-mannose-protein mannosyltransferase: POMT1 (10585), POMT2 (29954).
2) (Man)1 (Ser/Thr)1 => (GlcNAc)1 (Man)1 (Ser/Thr)1. UDP-N-acetyl-D-glucosamine + G13027 <=> UDP + G13087 (R11407, EC 2.4.1.312). Catalysed by protein O-mannose beta-1,4-N-acetylglucosaminyltransferase: POMGNT2 (84892).
3) (GlcNAc)1 (Man)1 (Ser/Thr)1 => O-mannose core M3. G13087 + UDP-N-acetyl-D-galactosamine <=> O-mannose core M3 + UDP (R12292, EC 2.4.1.313). Catalysed by beta-1,3-N-acetylgalactosaminyltransferase 2: B3GALNT2 (148789).
4) O-mannose core M3 => Phospho-core M3. O-mannose core M3 + ATP <=> Phospho-core M3 + ADP (R12293, EC 2.7.1.183). Catalysed by glycoprotein-mannosyl O6-kinase: POMK (84197).
5) New starting compound: CTP + D-Ribitol 5-phosphate => CDP-ribitol. CTP + D-Ribitol 5-phosphate <=> Diphosphate + CDP-ribitol (R02921, EC 2.7.7.40). Catalysed by D-ribitol-5-phosphate cytidylyltransferase: CRPPA (729920).
6) CDP-ribitol + Phospho-core M3 => (GalNAc)1 (GlcNAc)1 (Man)1 (Rib-ol)1 (P)2 (Ser/Thr)1. Phospho-core M3 + CDP-ribitol <=> G13093 + CMP (R12294, EC 2.7.8.-). Catalysed by fukutin: FKTN (2218).
7) (GalNAc)1 (GlcNAc)1 (Man)1 (Rib-ol)1 (P)2 (Ser/Thr)1 => (GalNAc)1 (GlcNAc)1 (Man)1 (Rib-ol)2 (P)3 (Ser/Thr)1. G13093 + CDP-ribitol <=> G13094 + CMP (R12295, EC 2.7.8.-). Catalysed by fukutin-related protein: FKRP (79147).
8) (GalNAc)1 (GlcNAc)1 (Man)1 (Rib-ol)2 (P)3 (Ser/Thr)1 => (GalNAc)1 (GlcNAc)1 (Man)1 (Rib-ol)2 (Xyl)1 (P)3 (Ser/Thr)1. UDP-D-xylose + G13094 <=> UDP + G13095 (R12244, EC 2.4.2.61). Catalysed by alpha-dystroglycan beta1,4-xylosyltransferase: RXYLT1 (10329).
9) (GalNAc)1 (GlcNAc)1 (Man)1 (Rib-ol)2 (Xyl)1 (P)3 (Ser/Thr)1 => (GalNAc)1 (GlcA)1 (GlcNAc)1 (Man)1 (Rib-ol)2 (Xyl)1 (P)3 (Ser/Thr)1. G13095 + UDP-D-glucuronate <=> G13096 + UDP (R12296, EC 2.4.1.-). Catalysed by beta-1,4-glucuronyltransferase 1: B4GAT1 (11041).
10) (GalNAc)1 (GlcA)1 (GlcNAc)1 (Man)1 (Rib-ol)2 (Xyl)1 (P)3 (Ser/Thr)1 => (GalNAc)1 (GlcA)1 (GlcNAc)1 (Man)1 (Rib-ol)2 (Xyl)2 (P)3 (Ser/Thr)1. G13096 + UDP-D-xylose <=> G13097 + UDP (R12297, EC 2.4.2.-). Catalysed by glycosyltransferase-like protein LARGE: LARGE2 (120071), LARGE1 (9215).
11) (GalNAc)1 (GlcA)1 (GlcNAc)1 (Man)1 (Rib-ol)2 (Xyl)2 (P)3 (Ser/Thr)1 => (GalNAc)1 (GlcA)2 (GlcNAc)1 (Man)1 (Rib-ol)2 (Xyl)2 (P)3 (Ser/Thr)1. G13097 + UDP-D-glucuronate <=> G13098 + UDP (R12298, EC 2.4.1.-). Catalysed by glycosyltransferase-like protein LARGE: LARGE2, LARGE1.

[Further reactions]
* (Man)1 (Ser/Thr)1 => (GlcNAc)1 (Man)1 (Ser/Thr)1. UDP-N-acetyl-D-glucosamine + G13027 <=> UDP + G13026 (R07619, EC 2.4.1.-). Catalysed by beta-1,2-N-acetylglucosaminyltransferase: POMGNT1 (55624).
* (GlcNAc)1 (Man)1 (Ser/Thr)1 => (GlcNAc)2 (Man)1 (Ser/Thr)1. UDP-N-acetyl-D-glucosamine + G13026 <=> UDP + G13028 (R07621, EC 2.4.1.-). Catalysed by mannosyl alpha-1,6-glycoprotein beta-1,6-N-acetyl-glucosaminyltransferase, isozyme B: MGAT5B (146664).

[Other genes on the map]
* FUT9 (10690): fucosyltransferase 9 [K03663; EC 2.4.1.152]
* B3GAT2 (135152): beta-1,3-glucuronyltransferase 2 [K10157; EC 2.4.1.135]
* FUT4 (2526): fucosyltransferase 4 [K07632; EC 2.4.1.-]
* B4GALT1 (2683): beta-1,4-galactosyltransferase 1 [K07966; EC 2.4.1.22, 2.4.1.90, 2.4.1.38, 2.4.1.-]
* B3GAT1 (27087): beta-1,3-glucuronyltransferase 1 [K00735; EC 2.4.1.135]
* ST3GAL3 (6487): ST3 beta-galactoside alpha-2,3-sialyltransferase 3 [K00781; EC 2.4.3.6]
* B4GALT3 (8703): beta-1,4-galactosyltransferase 3 [K07968; EC 2.4.1.90, 2.4.1.38, 2.4.1.-]
* B4GALT2 (8704): beta-1,4-galactosyltransferase 2 [K07967; EC 2.4.1.22, 2.4.1.90, 2.4.1.38, 2.4.1.-]
* CHST10 (9486): carbohydrate sulfotransferase 10 [K09674; EC 2.8.2.-]

[Compounds on the reference map, across all species]
CTP; CDP-ribitol; D-Ribitol 5-phosphate; [Protein]-L-serine; Dolichyl phosphate D-mannose; (GlcNAc)1 (Man)1 (Ser/Thr)1; (Man)1 (Ser/Thr)1; (GlcNAc)2 (Man)1 (Ser/Thr)1; (Gal)1 (GlcA)1 (GlcNAc)1 (Man)1 (Ser/Thr)1; (Gal)2 (GlcA)1 (GlcNAc)2 (Man)1 (Ser/Thr)1; O-Mannose core M1; (Gal)1 (GlcNAc)1 (Man)1 (Neu5Ac)1 (Ser/Thr)1; O-Mannose core M2; (GlcNAc)1 (Man)1 (Ser/Thr)1; (Gal)1 (GlcA)1 (GlcNAc)1 (Man)1 (S)1 (Ser/Thr)1; (Gal)2 (GlcA)1 (GlcNAc)2 (Man)1 (S)1 (Ser/Thr)1; (Gal)2 (GlcNAc)2 (Man)1 (Neu5Ac)2 (Ser/Thr)1; O-mannose core M3; Phospho-core M3; (GalNAc)1 (GlcNAc)1 (Man)1 (Rib-ol)1 (P)2 (Ser/Thr)1; (GalNAc)1 (GlcNAc)1 (Man)1 (Rib-ol)2 (P)3 (Ser/Thr)1; (GalNAc)1 (GlcNAc)1 (Man)1 (Rib-ol)2 (Xyl)1 (P)3 (Ser/Thr)1; (GalNAc)1 (GlcA)1 (GlcNAc)1 (Man)1 (Rib-ol)2 (Xyl)1 (P)3 (Ser/Thr)1; (GalNAc)1 (GlcA)1 (GlcNAc)1 (Man)1 (Rib-ol)2 (Xyl)2 (P)3 (Ser/Thr)1; (GalNAc)1 (GlcA)2 (GlcNAc)1 (Man)1 (Rib-ol)2 (Xyl)2 (P)3 (Ser/Thr)1; (GalNAc)1 (GlcA)2 (GlcNAc)1 (Man)1 (Rib-ol)2 (Xyl)2 (*)1 (P)3 (Ser/Thr)1; (Gal)1 (GlcNAc)1 (LFuc)1 (Man)1 (Ser/Thr)1

[Modules complete in this genome]
* O-glycan biosynthesis, mannose type (core M3) (M00872)

[Network elements]
* Mannose type O-glycan biosynthesis, POMT to POMK (N00627): Ser/Thr+Man-P-Dol -- POMT1/2 >> POMGNT2 >> B3GALNT2 >> POMK -> G13092
* Mannose type O-glycan biosynthesis, Rib-ol-5P to CDP-Rib-ol (N00698): CTP+Rib-ol-5P -- ISPD -> CDP-Rib-ol
* Mannose type O-glycan biosynthesis, FKTN to LARGE (N00699): G13092+CDP-Rib-ol -- FKTN >> FKRP >> TMEM5 >> B4GAT1 >> LARGE1/2 -> G13099

[Related pathways]
* N-Glycan biosynthesis

[References]
* Praissman JL and Wells L. Mammalian O-mannosylation pathway: glycan structures, enzymes, and protein substrates. Biochemistry 53:3066-78 (2014) doi:10.1021/bi500153y
* Stalnaker SH et al. Mammalian O-mannosylation: unsolved questions of structure/function. Curr Opin Struct Biol 21:603-9 (2011) doi:10.1016/j.sbi.2011.09.001
* Kanagawa M et al. Identification of a Post-translational Modification with Ribitol-Phosphate and Its Defect in Muscular Dystrophy. Cell Rep 14:2209-23 (2016) doi:10.1016/j.celrep.2016.02.017
* Manya H et al. The Muscular Dystrophy Gene TMEM5 Encodes a Ribitol beta1,4-Xylosyltransferase Required for the Functional Glycosylation of Dystroglycan. J Biol Chem 291:24618-24627 (2016) doi:10.1074/jbc.M116.751917
